Pentose Phosphate Pathway in Escherichia coli O83:H1 str. NRG 857C
Subsystem of iNRG857_1313, a genome-scale metabolic model of Escherichia coli O83:H1 str. NRG 857C. It holds 12 reactions and 13 genes.

reaction | equation | compartment | EC | gene rule | PMID
G6PDH2r: Glucose 6-phosphate dehydrogenase | D-Glucose 6-phosphate + NADP+ <-> 6-phospho-D-glucono-1,5-lactone + H+ + NADPH | cytosol | 1.1.1.363, 1.1.1.49 | NRG857_09280 | -
PGL: 6-phosphogluconolactonase | 6-phospho-D-glucono-1,5-lactone + H2O -> 6-Phospho-D-gluconate + H+ | cytosol | 3.1.1.31 | NRG857_03400 | -
EDD: 6-phosphogluconate dehydratase | 6-Phospho-D-gluconate -> 2-Dehydro-3-deoxy-D-gluconate 6-phosphate + H2O | cytosol | 4.2.1.12 | NRG857_09275 | -
EDA: 2-dehydro-3-deoxy-phosphogluconate aldolase | 2-Dehydro-3-deoxy-D-gluconate 6-phosphate -> Glyceraldehyde 3-phosphate + Pyruvate | cytosol | 4.1.2.14, 4.1.2.55 | NRG857_09270 | -
TALA: Transaldolase | Glyceraldehyde 3-phosphate + Sedoheptulose 7-phosphate <-> D-Erythrose 4-phosphate + D-Fructose 6-phosphate | cytosol | 2.2.1.2 | NRG857_12295 or NRG857_00045 | -
FBA3: Sedoheptulose 1,7-bisphosphate D-glyceraldehyde-3-phosphate-lyase | Sedoheptulose 1,7-bisphosphate <-> Dihydroxyacetone phosphate + D-Erythrose 4-phosphate | cytosol | 4.1.2.13 | NRG857_14340 | -
TKT2: Transketolase | D-Erythrose 4-phosphate + D-Xylulose 5-phosphate <-> D-Fructose 6-phosphate + Glyceraldehyde 3-phosphate | cytosol | 2.2.1.1 | NRG857_12300 | -
TKT1: Transketolase | Alpha-D-Ribose 5-phosphate + D-Xylulose 5-phosphate <-> Glyceraldehyde 3-phosphate + Sedoheptulose 7-phosphate | cytosol | 2.2.1.1 | NRG857_12300 | -
PFK_3: Phosphofructokinase (s7p) | ATP + Sedoheptulose 7-phosphate -> ADP + H+ + Sedoheptulose 1,7-bisphosphate | cytosol | 2.7.1.11 | NRG857_19550 | -
GND: Phosphogluconate dehydrogenase | 6-Phospho-D-gluconate + NADP+ -> CO2 + NADPH + D-Ribulose 5-phosphate | cytosol | 1.1.1.44, 1.1.1.351 | NRG857_10345 | -
RPE: Ribulose 5-phosphate 3-epimerase | D-Ribulose 5-phosphate <-> D-Xylulose 5-phosphate | cytosol | 5.1.3.1 | NRG857_16760 | -
RPI: Ribose-5-phosphate isomerase | Alpha-D-Ribose 5-phosphate <-> D-Ribulose 5-phosphate | cytosol | 5.3.1.6 | NRG857_14300 or NRG857_20520 | -

Genes: NRG857_09270, NRG857_09275, NRG857_09280, NRG857_14340, NRG857_10345, NRG857_19550, NRG857_03400, NRG857_16760, NRG857_14300, NRG857_20520, NRG857_12295, NRG857_00045, NRG857_12300